Organism: Mus musculus
Assembly: Heterodimer

Components:
- Dicer1 (Endoribonuclease Dicer, UniProt Q8R418), 1 copy
- Prkra (Interferon-inducible double-stranded RNA-dependent protein kinase activator A, UniProt Q9WTX2), 1 copy

EC: 3.1.26.3
Evidence: biological system reconstruction evidence based on orthology evidence used in manual assertion (ECO:0005544)
References: PMID 23661684

Complex: RISC-loading complex, PRKRA variant
Complex Portal accession: CPX-1073
Also called: PACT-containing RISC-loading complex

Binds to precursor miRNAs (pre-miRNAs). DICER then cleaves approximately 22 nucleotides from the 5' end of the stem-loop to form mature double-stranded miRNAs. The duplex miRNA is then loaded onto Argonaute (AGO) proteins which, with the scaffolding proteins TNRC6, form the RNA-induced silencing complex (RISC). During this loading process, the passenger strand is removed from the RNA duplex leaving the guide strand. May also process pre-siRNAs.

Gene Ontology: RISC-loading complex (GO:0070578); RISC complex assembly (GO:0070922); production of miRNAs involved in gene silencing by miRNA (GO:0035196); pre-miRNA processing (GO:0031054); endoribonuclease activity (GO:0004521); miRNA binding (GO:0035198); double-stranded RNA binding (GO:0003725)